Text mining of the figure suggests these Homo sapiens genes: CXCL11, CXCL13, CXCL1, CXCL2, CXCL6, CXCL10, CXCL9, PF4, PPBP, RELA, RELB, MAPK14, CXCL5, CXCL12, CXCL14, MAPK1, MAPK3, CXCL8, PCSK1, NFKB1, NFKB2, REL, MAPK13, MAPK12, KRR1, MAPK11, CXCL3, MAPK8, MAPK9, RIPK3, MLKL, TNFRSF1A, MAPK10, TNF

Caption: TNFα-mediated necroptosis aggravates IRI in the fatty liver by regulating the inflammatory response. Macrophages were activated during IRI, which secreted more TNFα in the fatty liver compared with the normal liver. Necroptosis induced by TNFα was activated in NAFLD, leading to more severe IRI. Necroptosis promoted the production of DAMPs, which increased signaling pathways of inflammation and the soakage of inflammation cells to aggravate IRI. Inhibition of necroptosis with Nec-1 and GSK′872 could decrease the signaling pathway of inflammation and ROS production to protect the liver from IRI.
Paper: TNFα-Mediated Necroptosis Aggravates Ischemia-Reperfusion Injury in the Fatty Liver by Regulating the Inflammatory Response. Faji Yang, et al. Oxid Med Cell Longev. 2019;2019:2301903. PMC6535887, Figure 8
Pathway figure: TNFAlpha-mediated necroptosis aggravates IRI in the fatty liver by regulating the inflammatory response
